# PTTG2
Type: protein
Organism: Homo sapiens
Identifier: Q9NZH5
Protein name: Securin-2

Curated causal relations that act on it:
- CDK1 (Cyclin-dependent kinase 1) up-regulates the activity of PTTG2 by phosphorylation at Ser165 (LFQLGPPsPVKMPSP).
  Evidence (PMID 10656688; Homo sapiens, HeLa cell): HPTTG is phosphorylated by Cdc2 at Ser165. we show that hPTTG is phosphorylated during mitosis. The direct phosphorylation of hPTTG by Cdc2 is interesting in itself since the substrates of this master mitotic kinase are supposed to play important roles in the initiation and progression of mitosis.